Pathway figure: Nobiletin-induced apoptosis and suppressed migration and proliferation of human breast cancer cells via regulating p38 MAPK, NFKB pathway, and Nrf2 pathway
Paper: Nobiletin inhibits breast cancer via p38 mitogen-activated protein kinase, nuclear transcription factor-κB, and nuclear factor erythroid 2-related factor 2 pathways in MCF-7 cells. Jianli Liu, et al. Food Nutr Res. 2018;62:10.29219/fnr.v62.1323. PMC6294833, F9
Text mining of the figure suggests these Mus musculus genes: Och, Bax, 106821731, Casp3, Apk

Caption: Nobiletin-induced apoptosis and suppressed migration and proliferation of human breast cancer cells via regulating p38 MAPK, NF-κB pathway, and Nrf2 pathway.
